MNXR121263: reaction in the MetaNetX namespace

Reaction: a deoxyribonucleic acid (MNXM162317) + H(+) (MNXM1) + AMP (MNXM728294) = an adenosine-5'-diphospho-5'-[DNA] (MNXM163254) + a [DNA]-3'-hydroxyl (MNXM728568)
Mass and charge balanced.
Compounds:
- a deoxyribonucleic acid (MNXM162317; metacycM:DNA-N), C10H14O14P3*4, charge -3, SMILES [*]OP(=O)([O-])OC[C@H]1O[C@@H]([*])C[C@@H]1OP(=O)([O-])OC[C@H]1O[C@@H]([*])C[C@@H]1OP(=O)([O-])O[*]
- H(+) (MNXM1; mnx:PROTON), H, charge 1, SMILES [H+]
- AMP (MNXM728294; chebi:456215), C10H12N5O7P, charge -2, SMILES NC1=NC=NC2=C1N=CN2[C@@H]1O[C@H](COP(=O)([O-])[O-])[C@@H](O)[C@H]1O
- an adenosine-5'-diphospho-5'-[DNA] (MNXM163254; metacycM:A-5-prime-PP-5-prime-DNA), C15H19N5O15P3*2, charge -3, SMILES [*]OP(=O)([O-])O[C@H]1C[C@H]([*])O[C@@H]1COP(=O)([O-])OP(=O)([O-])OC[C@H]1O[C@@H](N2C=NC3=C(N)N=CN=C32)[C@H](O)[C@@H]1O
- a [DNA]-3'-hydroxyl (MNXM728568; metacycM:3-Hydroxy-Terminated-DNAs), C5H8O6P*2, charge -1, SMILES [*]OP(=O)([O-])OC[C@H]1O[C@@H]([*])C[C@@H]1O

The same reaction in each source database:
- MetaCyc RXN-17919: an adenosine-5'-diphospho-5'-[DNA] + a [DNA]-3'-hydroxyl => a deoxyribonucleic acid + AMP + H+
